iECOK1_1307: Cell Envelope Biosynthesis
Organism: Escherichia coli IHE3034
134 reactions and 51 genes.

reaction | equation | compartment | EC | gene rule | PMID
3-oxoacyl-[acyl-carrier-protein] reductase (n-C4:0) | Acetoacetyl-ACP + H+ + NADPH <=> (3R)-3-Hydroxyacyl-[acyl-carrier protein] + NADP+ | cytosol | 1.1.1.100 | fabG [ECOK1_1200] | -
3-hydroxyacyl-[acyl-carrier-protein] dehydratase (n-C4:0) | (3R)-3-Hydroxyacyl-[acyl-carrier protein] => But-2-enoyl-[acyl-carrier protein] + H2O | cytosol | 4.2.1.58 | fabA [ECOK1_1013] or fabZ [ECOK1_0181] | -
Enoyl-[acyl-carrier-protein] reductase (NADH) (n-C4:0) | But-2-enoyl-[acyl-carrier protein] + H+ + NADH => Butyryl-ACP (n-C4:0ACP) + NAD+ | cytosol | 2.3.1.- | fabI [ECOK1_1505] | -
3-oxoacyl-[acyl-carrier-protein] synthase (n-C6:0) | Butyryl-ACP (n-C4:0ACP) + H+ + Malonyl-[acyl-carrier protein] => 3-Oxohexanoyl-[acyl-carrier protein] + Acyl carrier protein + CO2 | cytosol | 2.3.1.86 | fabF [ECOK1_1202] or fabB [ECOK1_2605] | -
3-oxoacyl-[acyl-carrier-protein] reductase (n-C6:0) | 3-Oxohexanoyl-[acyl-carrier protein] + H+ + NADPH <=> (R)-3-Hydroxyhexanoyl-[acyl-carrier protein] + NADP+ | cytosol | 2.3.1.86, 2.3.1.-, 2.3.1.85, 1.1.1.100 | fabG [ECOK1_1200] | -
3-hydroxyacyl-[acyl-carrier-protein] dehydratase (n-C6:0) | (R)-3-Hydroxyhexanoyl-[acyl-carrier protein] => H2O + Trans-Hex-2-enoyl-[acyl-carrier protein] | cytosol | 2.3.1.85, 4.2.1.58, 2.3.1.86, 4.2.1.59, 2.3.1.- | fabA [ECOK1_1013] or fabZ [ECOK1_0181] | -
Enoyl-[acyl-carrier-protein] reductase (NADH) (n-C6:0) | H+ + NADH + Trans-Hex-2-enoyl-[acyl-carrier protein] => Hexanoyl-ACP (n-C6:0ACP) + NAD+ | cytosol | 2.3.1.- | fabI [ECOK1_1505] | -
3-oxoacyl-[acyl-carrier-protein] synthase (n-C8:0) | H+ + Hexanoyl-ACP (n-C6:0ACP) + Malonyl-[acyl-carrier protein] => 3-Oxooctanoyl-[acyl-carrier protein] + Acyl carrier protein + CO2 | cytosol | 2.3.1.86 | fabB [ECOK1_2605] or fabF [ECOK1_1202] | -
3-oxoacyl-[acyl-carrier-protein] reductase (n-C8:0) | 3-Oxooctanoyl-[acyl-carrier protein] + H+ + NADPH <=> (R)-3-Hydroxyoctanoyl-[acyl-carrier protein] + NADP+ | cytosol | 2.3.1.86, 2.3.1.-, 2.3.1.85, 1.1.1.100 | fabG [ECOK1_1200] | -
3-hydroxyacyl-[acyl-carrier-protein] dehydratase (n-C8:0) | (R)-3-Hydroxyoctanoyl-[acyl-carrier protein] => H2O + Trans-Oct-2-enoyl-[acyl-carrier protein] | cytosol | 2.3.1.85, 4.2.1.58, 2.3.1.86, 4.2.1.61, 4.2.1.59, 2.3.1.- | fabA [ECOK1_1013] or fabZ [ECOK1_0181] | -
Enoyl-[acyl-carrier-protein] reductase (NADH) (n-C8:0) | H+ + NADH + Trans-Oct-2-enoyl-[acyl-carrier protein] => NAD+ + Octanoyl-ACP (n-C8:0ACP) | cytosol | 2.3.1.- | fabI [ECOK1_1505] | -
3-oxoacyl-[acyl-carrier-protein] synthase (n-C10:0) | H+ + Malonyl-[acyl-carrier protein] + Octanoyl-ACP (n-C8:0ACP) => 3-Oxodecanoyl-[acyl-carrier protein] + Acyl carrier protein + CO2 | cytosol | 2.3.1.86 | fabB [ECOK1_2605] or fabF [ECOK1_1202] | -
3-oxoacyl-[acyl-carrier-protein] reductase (n-C10:0) | 3-Oxodecanoyl-[acyl-carrier protein] + H+ + NADPH <=> (R)-3-Hydroxydecanoyl-[acyl-carrier protein] + NADP+ | cytosol | 2.3.1.86, 2.3.1.-, 2.3.1.85, 1.1.1.100 | fabG [ECOK1_1200] | -
3-hydroxyacyl-[acyl-carrier-protein] dehydratase (n-C10:0) | (R)-3-Hydroxydecanoyl-[acyl-carrier protein] => H2O + Trans-Dec-2-enoyl-[acyl-carrier protein] | cytosol | 2.3.1.85, 4.2.1.58, 4.2.1.60, 2.3.1.86, 4.2.1.61, 4.2.1.59, 2.3.1.- | fabA [ECOK1_1013] or fabZ [ECOK1_0181] | -
Enoyl-[acyl-carrier-protein] reductase (NADH) (n-C10:0) | H+ + NADH + Trans-Dec-2-enoyl-[acyl-carrier protein] => Decanoyl-ACP (n-C10:0ACP) + NAD+ | cytosol | 2.3.1.- | fabI [ECOK1_1505] | -
3-oxoacyl-[acyl-carrier-protein] synthase (n-C12:0) | Decanoyl-ACP (n-C10:0ACP) + H+ + Malonyl-[acyl-carrier protein] => 3-Oxododecanoyl-[acyl-carrier protein] + Acyl carrier protein + CO2 | cytosol | 2.3.1.86 | fabF [ECOK1_1202] or fabB [ECOK1_2605] | -
3-oxoacyl-[acyl-carrier-protein] reductase (n-C12:0) | 3-Oxododecanoyl-[acyl-carrier protein] + H+ + NADPH <=> (R)-3-Hydroxydodecanoyl-[acyl-carrier protein] + NADP+ | cytosol | 2.3.1.86, 2.3.1.-, 2.3.1.85, 1.1.1.100 | fabG [ECOK1_1200] | -
3-hydroxyacyl-[acyl-carrier-protein] dehydratase (n-C12:0) | (R)-3-Hydroxydodecanoyl-[acyl-carrier protein] => H2O + Trans-Dodec-2-enoyl-[acyl-carrier protein] | cytosol | 2.3.1.85, 4.2.1.58, 4.2.1.60, 2.3.1.86, 4.2.1.61, 4.2.1.59, 2.3.1.- | fabZ [ECOK1_0181] or fabA [ECOK1_1013] | -
Enoyl-[acyl-carrier-protein] reductase (NADH) (n-C12:0) | H+ + NADH + Trans-Dodec-2-enoyl-[acyl-carrier protein] => Dodecanoyl-ACP (n-C12:0ACP) + NAD+ | cytosol | 2.3.1.- | fabI [ECOK1_1505] | -
3-oxoacyl-[acyl-carrier-protein] synthase (n-C14:0) | Dodecanoyl-ACP (n-C12:0ACP) + H+ + Malonyl-[acyl-carrier protein] => 3-Oxotetradecanoyl-[acyl-carrier protein] + Acyl carrier protein + CO2 | cytosol | 2.3.1.86 | fabB [ECOK1_2605] or fabF [ECOK1_1202] | -
3-oxoacyl-[acyl-carrier-protein] reductase (n-C14:0) | 3-Oxotetradecanoyl-[acyl-carrier protein] + H+ + NADPH <=> (R)-3-Hydroxytetradecanoyl-[acyl-carrier protein] + NADP+ | cytosol | 2.3.1.86, 2.3.1.-, 2.3.1.85, 1.1.1.100 | fabG [ECOK1_1200] | -
3-hydroxyacyl-[acyl-carrier-protein] dehydratase (n-C14:0) | (R)-3-Hydroxytetradecanoyl-[acyl-carrier protein] => H2O + Trans-Tetradec-2-enoyl-[acyl-carrier protein] | cytosol | 2.3.1.85, 2.3.1.86, 4.2.1.61, 4.2.1.59, 2.3.1.- | fabA [ECOK1_1013] or fabZ [ECOK1_0181] | -
Enoyl-[acyl-carrier-protein] reductase (NADH) (n-C14:0) | H+ + NADH + Trans-Tetradec-2-enoyl-[acyl-carrier protein] => Myristoyl-ACP (n-C14:0ACP) + NAD+ | cytosol | 2.3.1.- | fabI [ECOK1_1505] | -
3-oxoacyl-[acyl-carrier-protein] synthase (n-C16:0) | H+ + Malonyl-[acyl-carrier protein] + Myristoyl-ACP (n-C14:0ACP) => 3-Oxohexadecanoyl-[acyl-carrier protein] + Acyl carrier protein + CO2 | cytosol | 2.3.1.86 | fabB [ECOK1_2605] or fabF [ECOK1_1202] | -
3-oxoacyl-[acyl-carrier-protein] reductase (n-C16:0) | 3-Oxohexadecanoyl-[acyl-carrier protein] + H+ + NADPH <=> R-3-hydroxypalmitoyl-[acyl-carrier protein] + NADP+ | cytosol | 2.3.1.86, 2.3.1.-, 2.3.1.85, 1.1.1.100 | fabG [ECOK1_1200] | -
3-hydroxyacyl-[acyl-carrier-protein] dehydratase (n-C16:0) | R-3-hydroxypalmitoyl-[acyl-carrier protein] => H2O + Trans-Hexadec-2-enoyl-[acyl-carrier protein] | cytosol | 2.3.1.85, 2.3.1.86, 4.2.1.61, 4.2.1.59, 2.3.1.- | fabA [ECOK1_1013] or fabZ [ECOK1_0181] | -
Enoyl-[acyl-carrier-protein] reductase (NADH) (n-C16:0) | H+ + NADH + Trans-Hexadec-2-enoyl-[acyl-carrier protein] => NAD+ + Palmitoyl-ACP (n-C16:0ACP) | cytosol | 1.3.1.9 | fabI [ECOK1_1505] | -
3-oxoacyl-[acyl-carrier-protein] synthase (n-C18:0) | H+ + Malonyl-[acyl-carrier protein] + Palmitoyl-ACP (n-C16:0ACP) => 3-Oxooctadecanoyl-[acyl-carrier protein] + Acyl carrier protein + CO2 | cytosol | 2.3.1.41 | fabF [ECOK1_1202] or fabB [ECOK1_2605] | -
3-oxoacyl-[acyl-carrier-protein] reductase (n-C18:0) | 3-Oxooctadecanoyl-[acyl-carrier protein] + H+ + NADPH <=> (R)-3-Hydroxyoctadecanoyl-[acyl-carrier protein] + NADP+ | cytosol | 1.1.1.100 | fabG [ECOK1_1200] | -
3-hydroxyacyl-[acyl-carrier-protein] dehydratase (n-C18:0) | (R)-3-Hydroxyoctadecanoyl-[acyl-carrier protein] => H2O + Trans-octadec-2-enoyl-[acyl-carrier protein] | cytosol | 4.2.1.61, 4.2.1.-, 2.3.1.- | fabA [ECOK1_1013] or fabZ [ECOK1_0181] | -
Enoyl-[acyl-carrier-protein] reductase (NADH) (n-C18:0) | H+ + NADH + Trans-octadec-2-enoyl-[acyl-carrier protein] => NAD+ + Octadecanoyl-ACP (n-C18:0ACP) | cytosol | 1.3.1.9 | fabI [ECOK1_1505] | -
Enoyl-[acyl-carrier-protein] reductase (NADPH) (n-C18:0) | H+ + NADPH + Trans-octadec-2-enoyl-[acyl-carrier protein] => NADP+ + Octadecanoyl-ACP (n-C18:0ACP) | cytosol | 1.3.1.10 | fabI [ECOK1_1505] | -
Acyl-[acyl-carrier-protein] synthetase  (n-C8:0) | Acyl carrier protein + ATP + Octanoate (n-C8:0) => AMP + Octanoyl-ACP (n-C8:0ACP) + Diphosphate | cytosol | 6.2.1. | aas [ECOK1_3240] and acpP [ECOK1_1201] | -
Fatty-acyl-ACP hydrolase | H2O + Octanoyl-ACP (n-C8:0ACP) => Acyl carrier protein + H+ + Octanoate (n-C8:0) | cytosol | 3.1.2.21 | acpH [ECOK1_0384] | -
Acyl-[acyl-carrier-protein] synthetase (n-C14:0) | Acyl carrier protein + ATP + Tetradecanoate (n-C14:0) => AMP + Myristoyl-ACP (n-C14:0ACP) + Diphosphate | cytosol | 6.2.1.20 | aas [ECOK1_3240] and acpP [ECOK1_1201] | -
Fatty-acyl-ACP hydrolase | H2O + Myristoyl-ACP (n-C14:0ACP) => Acyl carrier protein + H+ + Tetradecanoate (n-C14:0) | cytosol | 3.1.2.14 | acpH [ECOK1_0384] | -
Acyl-[acyl-carrier-protein] synthetase  (n-C14:1) | Acyl carrier protein + ATP + Tetradecenoate (n-C14:1) => AMP + Diphosphate + Cis-tetradec-7-enoyl-[acyl-carrier protein] (n-C14:1) | cytosol | 6.2.1.20 | aas [ECOK1_3240] and acpP [ECOK1_1201] | -
3-oxoacyl-[acyl-carrier-protein] synthase (n-C16:1) | H+ + Malonyl-[acyl-carrier protein] + Cis-tetradec-7-enoyl-[acyl-carrier protein] (n-C14:1) => 3-oxo-cis-palm-9-eoyl-[acyl-carrier protein] + Acyl carrier protein + CO2 | cytosol | 2.3.1.41 | fabB [ECOK1_2605] | -
3-oxoacyl-[acyl-carrier-protein] reductase (n-C16:1) | 3-oxo-cis-palm-9-eoyl-[acyl-carrier protein] + H+ + NADPH => (R)-3-hydroxy-cis-palm-9-eoyl-[acyl-carrier protein] + NADP+ | cytosol | 1.1.1.100 | fabG [ECOK1_1200] | -
3-hydroxyacyl-[acyl-carrier-protein] dehydratase (n-C16:1) | (R)-3-hydroxy-cis-palm-9-eoyl-[acyl-carrier protein] => H2O + Trans-3-cis-9-palmitoleoyl-[acyl-carrier protein] | cytosol | 4.2.1.61 | fabZ [ECOK1_0181] or fabA [ECOK1_1013] | -
Enoyl-[acyl-carrier-protein] reductase (NADH) (n-C16:1) | H+ + NADH + Trans-3-cis-9-palmitoleoyl-[acyl-carrier protein] => Cis-hexadec-9-enoyl-[acyl-carrier protein] (n-C16:1) + NAD+ | cytosol | 1.3.1.9 | fabI [ECOK1_1505] | -
3-oxoacyl-[acyl-carrier-protein] synthase (n-C18:1) | H+ + Cis-hexadec-9-enoyl-[acyl-carrier protein] (n-C16:1) + Malonyl-[acyl-carrier protein] => 3-oxo-cis-vacc-11-enoyl-[acyl-carrier protein] + Acyl carrier protein + CO2 | cytosol | 2.3.1.179 | fabF [ECOK1_1202] | -
3-oxoacyl-[acyl-carrier-protein] reductase (n-C18:1) | 3-oxo-cis-vacc-11-enoyl-[acyl-carrier protein] + H+ + NADPH => (R)-3-hydroxy-cis-vacc-11-enoyl-[acyl-carrier protein] + NADP+ | cytosol | 1.1.1.100 | fabG [ECOK1_1200] | -
3-hydroxyacyl-[acyl-carrier-protein] dehydratase (n-C18:1) | (R)-3-hydroxy-cis-vacc-11-enoyl-[acyl-carrier protein] => H2O + Trans-3-cis-11-vacceoyl-[acyl-carrier protein] | cytosol | 4.2.1.61 | fabA [ECOK1_1013] or fabZ [ECOK1_0181] | -
Enoyl-[acyl-carrier-protein] reductase (NADH) (n-C18:1) | H+ + NADH + Trans-3-cis-11-vacceoyl-[acyl-carrier protein] => NAD+ + Cis-octadec-11-enoyl-[acyl-carrier protein] (n-C18:1) | cytosol | 1.3.1.9 | fabI [ECOK1_1505] | -
Enoyl-[acyl-carrier-protein] reductase (NADPH) (n-C18:1) | H+ + NADPH + Trans-3-cis-11-vacceoyl-[acyl-carrier protein] => NADP+ + Cis-octadec-11-enoyl-[acyl-carrier protein] (n-C18:1) | cytosol | 1.3.1.10 | fabI [ECOK1_1505] | -
Acyl-[acyl-carrier-protein] synthetase  (n-C16:0) | Acyl carrier protein + ATP + Hexadecanoate (n-C16:0) => AMP + Palmitoyl-ACP (n-C16:0ACP) + Diphosphate | cytosol | 6.2.1.20 | aas [ECOK1_3240] and acpP [ECOK1_1201] | -
Fatty-acyl-ACP hydrolase | H2O + Palmitoyl-ACP (n-C16:0ACP) => Acyl carrier protein + H+ + Hexadecanoate (n-C16:0) | cytosol | 3.1.2.14 | acpH [ECOK1_0384] | -
Acyl-[acyl-carrier-protein] synthetase  (n-C16:1) | Acyl carrier protein + ATP + Hexadecenoate (n-C16:1) => AMP + Cis-hexadec-9-enoyl-[acyl-carrier protein] (n-C16:1) + Diphosphate | cytosol | - | aas [ECOK1_3240] and acpP [ECOK1_1201] | -
Fatty-acyl-ACP hydrolase | H2O + Cis-hexadec-9-enoyl-[acyl-carrier protein] (n-C16:1) => Acyl carrier protein + H+ + Hexadecenoate (n-C16:1) | cytosol | 3.1.2.14 | acpH [ECOK1_0384] | -
Acyl-[acyl-carrier-protein] synthetase  (n-C18:1) | Acyl carrier protein + ATP + Octadecenoate (n-C18:1) => AMP + Cis-octadec-11-enoyl-[acyl-carrier protein] (n-C18:1) + Diphosphate | cytosol | - | aas [ECOK1_3240] and acpP [ECOK1_1201] | -
Acyl-[acyl-carrier-protein] synthetase  (n-C18:0) | Acyl carrier protein + ATP + Octadecanoate (n-C18:0) => AMP + Octadecanoyl-ACP (n-C18:0ACP) + Diphosphate | cytosol | 6.2.1.20 | aas [ECOK1_3240] and acpP [ECOK1_1201] | -
Acyl-[acyl-carrier-protein] synthetase  (n-C12:0) | Acyl carrier protein + ATP + Dodecanoate (n-C12:0) => AMP + Dodecanoyl-ACP (n-C12:0ACP) + Diphosphate | cytosol | 6.2.1. | aas [ECOK1_3240] and acpP [ECOK1_1201] | -
Fatty-acyl-ACP hydrolase | Dodecanoyl-ACP (n-C12:0ACP) + H2O => Acyl carrier protein + Dodecanoate (n-C12:0) + H+ | cytosol | 3.1.2.21 | acpH [ECOK1_0384] | -
Acyl-[acyl-carrier-protein] synthetase  (n-C10:0) | Acyl carrier protein + ATP + Decanoate (n-C10:0) => AMP + Decanoyl-ACP (n-C10:0ACP) + Diphosphate | cytosol | 6.2.1.20 | aas [ECOK1_3240] and acpP [ECOK1_1201] | -
Fatty-acyl-ACP hydrolase | Decanoyl-ACP (n-C10:0ACP) + H2O => Acyl carrier protein + Decanoate (n-C10:0) + H+ | cytosol | 3.1.2.21 | acpH [ECOK1_0384] | -
Enoyl-[acyl-carrier-protein] reductase (NADPH) (n-C16:1) | H+ + NADPH + Trans-3-cis-9-palmitoleoyl-[acyl-carrier protein] => Cis-hexadec-9-enoyl-[acyl-carrier protein] (n-C16:1) + NADP+ | cytosol | 1.3.1.10 | fabI [ECOK1_1505] | -
Fatty-acyl-ACP hydrolase | H2O + Cis-tetradec-7-enoyl-[acyl-carrier protein] (n-C14:1) => Acyl carrier protein + H+ + Tetradecenoate (n-C14:1) | cytosol | 3.1.2.14 | acpH [ECOK1_0384] | -
Enoyl-[acyl-carrier-protein] reductase (NADPH) (n-C16:0) | H+ + NADPH + Trans-Hexadec-2-enoyl-[acyl-carrier protein] => NADP+ + Palmitoyl-ACP (n-C16:0ACP) | cytosol | 1.3.1.10 | fabI [ECOK1_1505] | -
Enoyl-[acyl-carrier-protein] reductase (NADPH) (n-C14:0) | H+ + NADPH + Trans-Tetradec-2-enoyl-[acyl-carrier protein] => Myristoyl-ACP (n-C14:0ACP) + NADP+ | cytosol | 2.3.1.86 | fabI [ECOK1_1505] | -
Enoyl-[acyl-carrier-protein] reductase (NADPH) (n-C12:0) | H+ + NADPH + Trans-Dodec-2-enoyl-[acyl-carrier protein] => Dodecanoyl-ACP (n-C12:0ACP) + NADP+ | cytosol | 2.3.1.86 | fabI [ECOK1_1505] | -
Enoyl-[acyl-carrier-protein] reductase (NADPH) (n-C10:0) | H+ + NADPH + Trans-Dec-2-enoyl-[acyl-carrier protein] => Decanoyl-ACP (n-C10:0ACP) + NADP+ | cytosol | 2.3.1.86 | fabI [ECOK1_1505] | -
Trans-2-decenoyl-ACP isomerase | Trans-Dec-2-enoyl-[acyl-carrier protein] <=> Cis-dec-3-enoyl-[acyl-carrier protein] (n-C10:1) | cytosol | - | fabA [ECOK1_1013] | -
3-oxoacyl-[acyl-carrier-protein] synthase (n-C12:1) | Cis-dec-3-enoyl-[acyl-carrier protein] (n-C10:1) + H+ + Malonyl-[acyl-carrier protein] => 3-oxo-cis-dodec-5-enoyl-[acyl-carrier protein] + Acyl carrier protein + CO2 | cytosol | 2.3.1.41 | fabB [ECOK1_2605] | -
3-oxoacyl-[acyl-carrier-protein] reductase (n-C12:1) | 3-oxo-cis-dodec-5-enoyl-[acyl-carrier protein] + H+ + NADPH => (R)-3-hydroxy-cis-dodec-5-enoyl-[acyl-carrier protein] + NADP+ | cytosol | 1.1.1.100 | fabG [ECOK1_1200] | -
3-hydroxyacyl-[acyl-carrier-protein] dehydratase (n-C12:1) | (R)-3-hydroxy-cis-dodec-5-enoyl-[acyl-carrier protein] => H2O + Trans-3-cis-5-dodecenoyl-[acyl-carrier protein] | cytosol | 4.2.1.61 | fabZ [ECOK1_0181] or fabA [ECOK1_1013] | -
Enoyl-[acyl-carrier-protein] reductase (NADH) (n-C12:1) | H+ + NADH + Trans-3-cis-5-dodecenoyl-[acyl-carrier protein] => Cis-dodec-5-enoyl-[acyl-carrier protein] (n-C12:1) + NAD+ | cytosol | 1.3.1.9 | fabI [ECOK1_1505] | -
3-oxoacyl-[acyl-carrier-protein] synthase (n-C14:1) | Cis-dodec-5-enoyl-[acyl-carrier protein] (n-C12:1) + H+ + Malonyl-[acyl-carrier protein] => 3-oxo-cis-myristol-7-eoyl-[acyl-carrier protein] + Acyl carrier protein + CO2 | cytosol | 2.3.1.41 | fabB [ECOK1_2605] | -
3-oxoacyl-[acyl-carrier-protein] reductase (n-C14:1) | 3-oxo-cis-myristol-7-eoyl-[acyl-carrier protein] + H+ + NADPH => (R)-3-hydroxy-cis-myristol-7-eoyl-[acyl-carrier protein] + NADP+ | cytosol | 1.1.1.100 | fabG [ECOK1_1200] | -
3-hydroxyacyl-[acyl-carrier-protein] dehydratase (n-C14:1) | (R)-3-hydroxy-cis-myristol-7-eoyl-[acyl-carrier protein] => H2O + Trans-3-cis-7-myristoleoyl-[acyl-carrier protein] | cytosol | 4.2.1.61 | fabA [ECOK1_1013] or fabZ [ECOK1_0181] | -
Enoyl-[acyl-carrier-protein] reductase (NADH) (n-C14:1) | H+ + NADH + Trans-3-cis-7-myristoleoyl-[acyl-carrier protein] => NAD+ + Cis-tetradec-7-enoyl-[acyl-carrier protein] (n-C14:1) | cytosol | 1.3.1.9 | fabI [ECOK1_1505] | -
Enoyl-[acyl-carrier-protein] reductase (NADPH) (n-C14:1) | H+ + NADPH + Trans-3-cis-7-myristoleoyl-[acyl-carrier protein] => NADP+ + Cis-tetradec-7-enoyl-[acyl-carrier protein] (n-C14:1) | cytosol | 1.3.1.10 | fabI [ECOK1_1505] | -
Enoyl-[acyl-carrier-protein] reductase (NADPH) (n-C12:1) | H+ + NADPH + Trans-3-cis-5-dodecenoyl-[acyl-carrier protein] => Cis-dodec-5-enoyl-[acyl-carrier protein] (n-C12:1) + NADP+ | cytosol | 1.3.1.10 | fabI [ECOK1_1505] | -
Enoyl-[acyl-carrier-protein] reductase (NADPH) (n-C8:0) | H+ + NADPH + Trans-Oct-2-enoyl-[acyl-carrier protein] => NADP+ + Octanoyl-ACP (n-C8:0ACP) | cytosol | 2.3.1.86 | fabI [ECOK1_1505] | -
Enoyl-[acyl-carrier-protein] reductase (NADPH) (n-C6:0) | H+ + NADPH + Trans-Hex-2-enoyl-[acyl-carrier protein] => Hexanoyl-ACP (n-C6:0ACP) + NADP+ | cytosol | 2.3.1.86 | fabI [ECOK1_1505] | -
Enoyl-[acyl-carrier-protein] reductase (NADPH) (n-C4:0) | But-2-enoyl-[acyl-carrier protein] + H+ + NADPH => Butyryl-ACP (n-C4:0ACP) + NADP+ | cytosol | 2.3.1.86 | fabI [ECOK1_1505] | -
D-alanine-D-alanine ligase (reversible) | 2 D-Alanine + ATP <=> ADP + D-Alanyl-D-alanine + H+ + Phosphate | cytosol | 6.3.2.4 | ddlA [ECOK1_0359] or ddlB [ECOK1_0093] | -
UDP-N-acetylmuramoyl-L-alanyl-D-glutamyl-meso-2,6-diaminopimeloyl-D-alanyl-D-alanine synthetase | D-Alanyl-D-alanine + ATP + UDP-N-acetylmuramoyl-L-alanyl-D-gamma-glutamyl-meso-2,6-diaminopimelate => ADP + H+ + Phosphate + UDP-N-acetylmuramoyl-L-alanyl-D-glutamyl-meso-2,6-diaminopimeloyl-D-alanyl-D-alanine | cytosol | 6.3.2.10 | murF [ECOK1_0087] | -
Phospho-N-acetylmuramoyl-pentapeptide-transferase (meso-2,6-diaminopimelate) | Undecaprenyl phosphate + UDP-N-acetylmuramoyl-L-alanyl-D-glutamyl-meso-2,6-diaminopimeloyl-D-alanyl-D-alanine => Undecaprenyl-diphospho-N-acetylmuramoyl-L-alanyl-D-glutamyl-meso-2,6-diaminopimeloyl-D-alanyl-D-alanine + UMP | cytosol | 2.7.8.13 | mraY [ECOK1_0088] | -
UDP-N-acetylglucosamine-N-acetylmuramyl-(pentapeptide)pyrophosphoryl-undecaprenol N-acetylglucosamine transferase | UDP-N-acetyl-D-glucosamine + Undecaprenyl-diphospho-N-acetylmuramoyl-L-alanyl-D-glutamyl-meso-2,6-diaminopimeloyl-D-alanyl-D-alanine => H+ + Undecaprenyl-diphospho-N-acetylmuramoyl-(N-acetylglucosamine)-L-ala-D-glu-meso-2,6-diaminopimeloyl-D-ala-D-ala + UDP | cytosol | 2.4.1.227 | murG [ECOK1_0091] | -
Ethanolamine ammonia-lyase | Ethanolamine => Acetaldehyde + Ammonium | cytosol | 4.3.1.7 | eutC [ECOK1_2755] and eutB [ECOK1_2756] | -
Fatty-acid-CoA ligase (decanoate transport via vectoral Co-A coupling) | ATP [cytosol] + CoA [cytosol] + Decanoate (n-C10:0) [periplasm] + H+ [periplasm] => AMP [cytosol] + Decanoyl-CoA (n-C10:0CoA) [cytosol] + H+ [cytosol] + Diphosphate [cytosol] | several | - | fadD [ECOK1_1922] or fadK [ECOK1_1821] | -
Fatty-acid-CoA thioesterase (decanoate) | Decanoyl-CoA (n-C10:0CoA) + H2O => CoA + Decanoate (n-C10:0) + H+ | cytosol | 3.1.2.2 | tesB [ECOK1_0434] | -
Fatty-acid-CoA ligase (dodecanoate transport via vectoral Co-A coupling) | ATP [cytosol] + CoA [cytosol] + Dodecanoate (n-C12:0) [periplasm] + H+ [periplasm] => AMP [cytosol] + Dodecanoyl-CoA (n-C12:0CoA) [cytosol] + H+ [cytosol] + Diphosphate [cytosol] | several | - | fadK [ECOK1_1821] or fadD [ECOK1_1922] | -
Fatty-acid-CoA thioesterase (dodecanoate) | Dodecanoyl-CoA (n-C12:0CoA) + H2O => CoA + Dodecanoate (n-C12:0) + H+ | cytosol | 3.1.2.2 | tesB [ECOK1_0434] | -
Fatty-acid-CoA ligase (tetradecanoate transport via vectoral Co-A coupling) | ATP [cytosol] + CoA [cytosol] + H+ [periplasm] + Tetradecanoate (n-C14:0) [periplasm] => AMP [cytosol] + H+ [cytosol] + Diphosphate [cytosol] + Tetradecanoyl-CoA (n-C14:0CoA) [cytosol] | several | - | fadK [ECOK1_1821] or fadD [ECOK1_1922] | -
Fatty-acid-CoA thioesterase (tetradecanoate) | H2O + Tetradecanoyl-CoA (n-C14:0CoA) => CoA + H+ + Tetradecanoate (n-C14:0) | cytosol | 3.1.2.2 | tesB [ECOK1_0434] | -
Fatty-acid-CoA ligase (tetradecenoate transport via vectoral Co-A coupling) | ATP [cytosol] + CoA [cytosol] + H+ [periplasm] + Tetradecenoate (n-C14:1) [periplasm] => AMP [cytosol] + H+ [cytosol] + Diphosphate [cytosol] + Tetradecenoyl-CoA (n-C14:1CoA) [cytosol] | several | - | fadK [ECOK1_1821] or fadD [ECOK1_1922] | -
Fatty-acid-CoA thioesterase (tetradecenoate) | H2O + Tetradecenoyl-CoA (n-C14:1CoA) => CoA + H+ + Tetradecenoate (n-C14:1) | cytosol | - | tesB [ECOK1_0434] | -
Fatty-acid-CoA ligase (hexadecanoate transport via vectoral Co-A coupling) | ATP [cytosol] + CoA [cytosol] + H+ [periplasm] + Hexadecanoate (n-C16:0) [periplasm] => AMP [cytosol] + H+ [cytosol] + Palmitoyl-CoA (n-C16:0CoA) [cytosol] + Diphosphate [cytosol] | several | - | fadK [ECOK1_1821] or fadD [ECOK1_1922] | -
Fatty-acid-CoA thioesterase (hexadecanoate) | H2O + Palmitoyl-CoA (n-C16:0CoA) => CoA + H+ + Hexadecanoate (n-C16:0) | cytosol | 3.1.2.22, 3.1.2.2 | tesB [ECOK1_0434] | -
Fatty-acid-CoA ligase (hexadecenoate transport via vectoral Co-A coupling) | ATP [cytosol] + CoA [cytosol] + H+ [periplasm] + Hexadecenoate (n-C16:1) [periplasm] => AMP [cytosol] + H+ [cytosol] + Hexadecenoyl-CoA (n-C16:1CoA) [cytosol] + Diphosphate [cytosol] | several | - | fadD [ECOK1_1922] or fadK [ECOK1_1821] | -
Fatty-acid-CoA thioesterase (hexadecenoate) | H2O + Hexadecenoyl-CoA (n-C16:1CoA) => CoA + H+ + Hexadecenoate (n-C16:1) | cytosol | - | tesB [ECOK1_0434] | -
Fatty-acid-CoA ligase (octadecanoate transport via vectoral Co-A coupling) | ATP [cytosol] + CoA [cytosol] + H+ [periplasm] + Octadecanoate (n-C18:0) [periplasm] => AMP [cytosol] + H+ [cytosol] + Diphosphate [cytosol] + Stearoyl-CoA (n-C18:0CoA) [cytosol] | several | - | fadK [ECOK1_1821] or fadD [ECOK1_1922] | -
Fatty-acid-CoA thioesterase (octadecanoate) | H2O + Stearoyl-CoA (n-C18:0CoA) => CoA + H+ + Octadecanoate (n-C18:0) | cytosol | 3.1.2.2 | tesB [ECOK1_0434] | -
Fatty-acid-CoA ligase (octadecenoate transport via vectoral Co-A coupling) | ATP [cytosol] + CoA [cytosol] + H+ [periplasm] + Octadecenoate (n-C18:1) [periplasm] => AMP [cytosol] + H+ [cytosol] + Octadecenoyl-CoA (n-C18:1CoA) [cytosol] + Diphosphate [cytosol] | several | - | fadD [ECOK1_1922] or fadK [ECOK1_1821] | -
Fatty-acid-CoA thioesterase (octadecenoate) | H2O + Octadecenoyl-CoA (n-C18:1CoA) => CoA + H+ + Octadecenoate (n-C18:1) | cytosol | - | tesB [ECOK1_0434] | -
Fatty-acid-CoA ligase (hexanoate transport via vectoral Co-A coupling) | ATP [cytosol] + CoA [cytosol] + H+ [periplasm] + Hexanoate (n-C6:0) [periplasm] => AMP [cytosol] + H+ [cytosol] + Hexanoyl-CoA (n-C6:0CoA) [cytosol] + Diphosphate [cytosol] | several | - | fadD [ECOK1_1922] or fadK [ECOK1_1821] | -
Fatty-acid-CoA thioesterase (hexanoate) | H2O + Hexanoyl-CoA (n-C6:0CoA) => CoA + H+ + Hexanoate (n-C6:0) | cytosol | - | tesB [ECOK1_0434] | -
Fatty-acid-CoA ligase (octanoate transport via vectoral Co-A coupling) | ATP [cytosol] + CoA [cytosol] + H+ [periplasm] + Octanoate (n-C8:0) [periplasm] => AMP [cytosol] + H+ [cytosol] + Octanoyl-CoA (n-C8:0CoA) [cytosol] + Diphosphate [cytosol] | several | - | fadD [ECOK1_1922] or fadK [ECOK1_1821] | -
Fatty-acid-CoA thioesterase (octanoate) | H2O + Octanoyl-CoA (n-C8:0CoA) => CoA + H+ + Octanoate (n-C8:0) | cytosol | - | tesB [ECOK1_0434] | -
Glucosamine-1-phosphate N-acetyltransferase | Acetyl-CoA + D-Glucosamine 1-phosphate => N-Acetyl-D-glucosamine 1-phosphate + CoA + H+ | cytosol | 2.3.1.4, 2.3.1.157 | glmU [ECOK1_4179] | -
UDP-N-acetylglucosamine diphosphorylase | N-Acetyl-D-glucosamine 1-phosphate + H+ + UTP => Diphosphate + UDP-N-acetyl-D-glucosamine | cytosol | 2.7.7.23 | glmU [ECOK1_4179] | -
UDP-N-acetylglucosamine:undecaprenylphosphate N-acetylglucosamine -1-phosphate transferase | UDP-N-acetyl-D-glucosamine + Undecaprenyl phosphate => UMP + Undecaprenyl diphospho N-acetyl-glucosamine | cytosol | - | wecA [ECOK1_4230] | -
UDP-N-acetyl-D-mannosaminuronic acid transferase | UDP-N-acetyl-D-mannosaminouronate + Undecaprenyl diphospho N-acetyl-glucosamine => H+ + UDP + Undecaprenyl-diphospho-N-acetylglucosamine-N-acetylmannosaminuronate | cytosol | 2.4.1.180 | ECOK1_4241 | -
DTDP-N-4-acetamido-4,6-dideoxy-D-galactose transferase | DTDP-4-acetamido-4,6-dideoxy-D-galactose + Undecaprenyl-diphospho-N-acetylglucosamine-N-acetylmannosaminuronate => DTDP + H+ + Undecaprenyl-diphospho N-acetylglucosamine-N-acetylmannosaminuronate-N-acetamido-4,6-dideoxy-D-galactose | cytosol | 2.4.1.325 | wecF [ECOK1_4239] | -
UDP-N-acetylglucosamine 2-epimerase | UDP-N-acetyl-D-glucosamine <=> UDP-N-acetyl-D-mannosamine | cytosol | 5.1.3.14 | ECOK1_4232 | -
UDP-N-acetyl-D-mannosamine oxidoreductase | H2O + 2 NAD+ + UDP-N-acetyl-D-mannosamine => 3 H+ + 2 NADH + UDP-N-acetyl-D-mannosaminouronate | cytosol | 1.1.1.336 | wecC [ECOK1_4233] | -
UDP-N-acetylglucosamine 1-carboxyvinyltransferase | Phosphoenolpyruvate + UDP-N-acetyl-D-glucosamine => Phosphate + UDP-N-acetyl-3-O-(1-carboxyvinyl)-D-glucosamine | cytosol | 2.5.1.7 | murA [ECOK1_3610] | -
UDP-N-acetylenolpyruvoylglucosamine reductase | H+ + NADPH + UDP-N-acetyl-3-O-(1-carboxyvinyl)-D-glucosamine => NADP+ + UDP-N-acetylmuramate | cytosol | 1.3.1.98 | murB [ECOK1_4448] | -
UDP-N-acetylmuramoyl-L-alanine synthetase | L-Alanine + ATP + UDP-N-acetylmuramate => ADP + H+ + Phosphate + UDP-N-acetylmuramoyl-L-alanine | cytosol | 6.3.2.8 | murC [ECOK1_0092] | -
UDP-N-acetylmuramoyl-L-alanyl-D-glutamate synthetase | ATP + D-Glutamate + UDP-N-acetylmuramoyl-L-alanine => ADP + H+ + Phosphate + UDP-N-acetylmuramoyl-L-alanyl-D-glutamate | cytosol | 6.3.2.9 | murD [ECOK1_0089] | -
UDP-N-acetylmuramoyl-L-alanyl-D-glutamyl-meso-2,6-diaminopimelate synthetase | Meso-2,6-Diaminoheptanedioate + ATP + UDP-N-acetylmuramoyl-L-alanyl-D-glutamate => ADP + H+ + Phosphate + UDP-N-acetylmuramoyl-L-alanyl-D-gamma-glutamyl-meso-2,6-diaminopimelate | cytosol | 6.3.2.13 | murE [ECOK1_0086] | -
Glucose-1-phosphate thymidylyltransferase | DTTP + D-Glucose 1-phosphate + H+ => DTDPglucose + Diphosphate | cytosol | 2.7.7.24 | rfbA [ECOK1_2267] or rfbA [ECOK1_4235] | -
DTDPglucose 4,6-dehydratase | DTDPglucose => DTDP-4-dehydro-6-deoxy-D-glucose + H2O | cytosol | 4.2.1.46 | rfbB [ECOK1_4234] or rfbB [ECOK1_2269] | -
DTDP-4-amino-4,6-dideoxy-D-glucose transaminase | DTDP-4-dehydro-6-deoxy-D-glucose + L-Glutamate => 2-Oxoglutarate + DTDP-4-amino-4,6-dideoxy-D-galactose | cytosol | 2.6.1.59 | wecE [ECOK1_4237] | -
DTDP-4-amino-4,6-dideoxy-D-glucose acetyltransferase | Acetyl-CoA + DTDP-4-amino-4,6-dideoxy-D-galactose => CoA + DTDP-4-acetamido-4,6-dideoxy-D-galactose + H+ | cytosol | 2.3.1.210 | wecD [ECOK1_4236] | -
DTDP-4-dehydrorhamnose 3,5-epimerase | DTDP-4-dehydro-6-deoxy-D-glucose => DTDP-4-dehydro-6-deoxy-L-mannose | cytosol | 5.1.3.13 | rfbC [ECOK1_2266] | -
DTDP-4-dehydrorhamnose reductase | DTDP-4-dehydro-6-deoxy-L-mannose + H+ + NADPH => DTDP-L-rhamnose + NADP+ | cytosol | 1.1.1.133 | rfbD [ECOK1_2268] | -
Glutamine-fructose-6-phosphate transaminase | D-Fructose 6-phosphate + L-Glutamine => D-Glucosamine 6-phosphate + L-Glutamate | cytosol | 2.6.1.16 | glmS [ECOK1_4178] | -
Phosphoglucosamine mutase | D-Glucosamine 1-phosphate <=> D-Glucosamine 6-phosphate | cytosol | 5.4.2.10 | glmM [ECOK1_3597] | -
Glutamate racemase | D-Glutamate <=> L-Glutamate | cytosol | 5.1.1.3 | murI [ECOK1_4443] | -
UTP-glucose-1-phosphate uridylyltransferase (irreversible) | D-Glucose 1-phosphate + H+ + UTP => Diphosphate + UDPglucose | cytosol | 2.7.7.9, 2.7.7.64 | galU [ECOK1_1390] | -
UDPglucose 6-dehydrogenase | H2O + 2 NAD+ + UDPglucose => 3 H+ + 2 NADH + UDP-D-glucuronate | cytosol | 1.1.1.22 | ugd [ECOK1_2258] | -
Myo-inositol 1-phosphatase | H2O + 1D-myo-Inositol 1-phosphate => Myo-Inositol + Phosphate | cytosol | 3.1.3.25 | suhB [ECOK1_2882] | -
Undecaprenyl-diphosphatase | H2O + Undecaprenyl diphosphate => H+ + Phosphate + Undecaprenyl phosphate | cytosol | - | ECOK1_0843 or pgpB [ECOK1_1493] or uppP [ECOK1_3488] | -
Undecaprenyl phosphate 4-amino-4-deoxy L-arabinose synthase | Undecaprenyl phosphate + Uridine 5''-diphospho-{beta}-4-deoxy-4-amino-L-arabinose => Undecaprenyl phosphate-4-amino-4-deoxy-L-arabinose + UDP | cytosol | - | arnC [ECOK1_2490] | -
Undecaprenyl-diphosphatase (periplasm) | H2O + Undecaprenyl diphosphate => H+ + Phosphate + Undecaprenyl phosphate | periplasm | - | pgpB [ECOK1_1493] or uppP [ECOK1_3488] or ECOK1_0843 | -
GDP-4-dehydro-6-deoxy-D-mannose epimerase | GDP-4-dehydro-6-deoxy-D-mannose => GDP-4-oxo-L-fucose | cytosol | 5 | fcl [ECOK1_2280] | -
GDP-4-oxo-L-fucose reductase | GDP-4-oxo-L-fucose + H+ + NADPH => GDP-L-fucose + NADP+ | cytosol | 1.1.1.271 | fcl [ECOK1_2280] | -
GDP-mannose mannosyl hydrolase | GDP-D-mannose + H2O => GDP + H+ + D-Mannose | cytosol | - | nudD [ECOK1_2279] | -
GDP-mannose phyrophosphatase | GDP-D-mannose + H2O => GMP + 2 H+ + D-Mannose 1-phosphate | cytosol | 3.6.1.-, 3.6.1.21 | ECOK1_2773 | -
Mannose-1-phosphate guanylyltransferase (GDP) | GDP + H+ + D-Mannose 1-phosphate => GDP-D-mannose + Phosphate | cytosol | 2.7.7.22 | cpsB [ECOK1_2277] | -
GDP-D-mannose dehydratase | GDP-D-mannose => GDP-4-dehydro-6-deoxy-D-mannose + H2O | cytosol | 4.2.1.47 | gmd [ECOK1_2281] | -